interleukin-1beta-converting enzyme inhibitor
Homo sapiens, Comparative Toxicogenomics Database, MeSH C074641

Effects on cell and tissue processes:
- interleukin-1beta-converting enzyme inhibitor inhibits the reaction [Bortezomib promotes the reaction [TNFSF10 protein results in increased apoptotic process]], in Lung, Cell Line, Tumor (PMID 17620439)
